A biosynthetic gene cluster
Organism: Amycolatopsis sp. (NCBI taxon 37632)
Biosynthetic class: PKS
Locus: MF990204.1
Annotation: completeness unknown, quality questionable.

Genes, in cluster order
- ATV95588.1: peptidase inhibitor
- ATV95589.1: hypothetical protein
- ATV95590.1: hypothetical protein
- ATV95591.1: glycosyltransferase. predicted role: biosynthetic, additional; domains MGT
- ATV95592.1: zinc-containing alcohol dehydrogenase. predicted role: biosynthetic, additional; domain order PKS_ER
- ATV95593.1: aminotransferase. predicted role: biosynthetic, additional; domains DegT_DnrJ_EryC1, Aminotran_1_2
- ATV95594.1: efflux pump transporter. predicted role: transport
- ATV95595.1: oxidoreductase. predicted role: biosynthetic, additional; domains Acyl-CoA_dh_N
- ATV95596.1: aceryltransferase/esterase. predicted role: biosynthetic, additional; domains PF00561, Abhydrolase_6
- ATV95597.1: NUDIX domain-containing protein
- ATV95598.1: NDP-glucose dehydrogenase. predicted role: biosynthetic, additional
- ATV95599.1: glucuronic acid decarboxylae. predicted role: biosynthetic, additional; domain order NAD_binding_4
- ATV95600.1: C-methyltransferase
- ATV95601.1: glycosyltransferase. predicted role: biosynthetic, additional; domains MGT
- ATV95602.1: O-methyltransferase. predicted role: biosynthetic, additional; domains Methyltransf_3
- ATV95603.1: hydroxylase
- ATV95604.1: cytochrome P450 monooxygenase. predicted role: biosynthetic, additional; domains p450
- ATV95605.1: hypothetical protein
- ATV95606.1: halogenase. predicted role: biosynthetic, additional; domains Trp_halogenase
- ATV95607.1: type II condensation domain protein. predicted role: biosynthetic, additional; domain order Condensation_LCL
- ATV95608.1: p-hydroxymandelate synthase
- ATV95609.1: MbtH-like protein. predicted role: biosynthetic, additional
- ATV95610.1: NRPS A-PCP didomain protein. predicted role: biosynthetic; amp-binding domain accepting p-hydroxymandelate; domain order AMP-binding - PCP
- ATV95611.1: epoxidase. predicted role: biosynthetic, additional
- ATV95612.1: NADP-dependent dehydrogenase. predicted role: biosynthetic, additional
- ATV95613.1: NADP-dependent 3-hydroxy acid dehydrogenase. predicted role: biosynthetic, additional
- ATV95614.1: RNA polymerase sigma-70 factor. predicted role: regulatory
- ATV95615.1: C-methyltransferase. predicted role: biosynthetic, additional
- ATV95616.1: 6-methylsalicylic acid synthase. predicted role: biosynthetic; domain order PKS_KS(Modular-KS) - PKS_AT - PKS_DH - PKS_KR - PKS_PP
- ATV95617.1: CoA ligase. predicted role: biosynthetic, additional; amp-binding domain accepting 6-methylsalicylic acid; domain order AMP-binding
- ATV95618.1: thiol peroxidase. predicted role: biosynthetic, additional
- ATV95619.1: hypothetical protein
- ATV95620.1: hypothetical protein
- ATV95621.1: hypothetical protein
- ATV95622.1: DNA ligase
- ATV95623.1: DNA ligase
- ATV95624.1: apoprotein. predicted role: biosynthetic; domains Neocarzinostat
- ATV95625.1: sodium:proton exchanger. predicted role: transport
- ATV95626.1: peroxidase
- ATV95627.1: hypothetical protein
- ATV95628.1: pyridine nucleotide-disulfide oxidoreductase. predicted role: biosynthetic, additional; domains Pyr_redox_2
- ATV95629.1: hypothetical protein
- ATV95630.1: hypothetical protein
- ATV95631.1: hypothetical protein
- ATV95632.1: hypothetical protein
- ATV95633.1: acetyl-CoA carboxylase
- ATV95634.1: methylmalonyl-CoA carboxyltransferase. predicted role: biosynthetic, additional
- ATV95635.1: hypothetical protein
- ATV95636.1: NAD-dependent epimerase/dehydratase. predicted role: biosynthetic, additional; domain order NAD_binding_4
- ATV95637.1: FAD-dependent monooxygenase. predicted role: biosynthetic, additional
- ATV95638.1: Thioesterase
- ATV95639.1: type I PKS. predicted role: biosynthetic; domain order PKS_KS(Enediyne-KS) - PKS_AT - PKS_KR - PKS_DH
- ATV95640.1: hypothetical protein
- ATV95641.1: alkylhydroperoxidase like protein
- ATV95642.1: alkyhydroperoxidase
- ATV95643.1: Oxidoreductase
- ATV95644.1: Regulatory
- ATV95645.1: P450 hydroxylase. predicted role: biosynthetic, additional; domains p450
- ATV95646.1: hypothetical protein
- ATV95647.1: hypothetical protein
- ATV95648.1: hypothetical protein
- ATV95649.1: hypothetical protein
- ATV95650.1: regulatory protein. predicted role: regulatory
- ATV95651.1: transcriptional regulator. predicted role: regulatory
- ATV95652.1: HxlR family transcriptional regulator. predicted role: regulatory
- ATV95653.1: RNA polymerase sigma factor
- ATV95654.1: hypothetical protein
- ATV95655.1: hypothetical protein
- ATV95656.1: tRNA threonylcarbamoyl adenosine modification protein
- ATV95657.1: hypothetical protein

References: PMID 29090939

This cluster makes amycolamycin A, amycolamycin B (MIBiG BGC0001503).

Compounds
- amycolamycin A
- amycolamycin B